# small nucleolar RNA SNORD94
KEGG ortholog K27115
Symbol: SNORD94, U94

Genes in model organisms:
* Homo sapiens (human): SNORD94
* Mus musculus (house mouse): Snord94
* Rattus norvegicus (rat): Snord94
